Reaction: L-proline + L-phenylalanine = Phe-Pro + H2O
Mass and charge balanced.

The same reaction in each source database:
- SABIO-RK: H2O + Phe-Pro = L-Proline + L-Phenylalanine

Names: Xaa-Pro dipeptidase
EC numbers: 3.4.13.9 (Xaa-Pro dipeptidase)
Source identifiers: SABIO-RK 11277
MetaNetX MNXR130374
